Fatty acid biosynthesis in Ehrlichia sennetsu (strain ATCC VR-367 / Miyayama) (Neorickettsia sennetsu)

Class: Lipid metabolism

Member: Beta-ketoacyl-[acyl-carrier-protein] synthase III, gene fabH (NSE_0630), UniProt Q2GDD8, EC 2.3.1.180
  malonyl-[ACP] + acetyl-CoA + H(+) = 3-oxobutanoyl-[ACP] + CO2 + CoA [RHEA:12080]
  Location: Cytoplasm
  Function: Catalyzes the condensation reaction of fatty acid synthesis by the addition to an acyl acceptor of two carbons from malonyl-ACP. Catalyzes the first condensation reaction which initiates fatty acid synthesis and may therefore play a role in governing the total rate of fatty acid production. Possesses both acetoacetyl-ACP synthase and acetyl transacylase activities. Its substrate specificity determines the biosynthesis of branched-chain and/or straight-chain of fatty acids.
  Evidence for the pathway: by sequence model
